The Thiourea Anionophore (TUAP) Family (TC 2.B.53)
==================================================

Transporter Classification Database family. Class 2: Electrochemical Potential-driven Transporters; subclass 2.B: Nonribosomally synthesized porters.

The Thiourea Anionophore (TUAP) Family

Compounds containing cyanoguanidine and 3-amino-1,2,4-benzothiadiazine-1,1-dioxide have been studied as anion receptors and transporters. Significant affinity for oxo-anions was observed in organic solution, and the receptors were found to function as transmembrane chloride/nitrate antiporters with transport rates enhanced in the presence of a valinomycin-K+ complex (Wenzel et al. 2011). The transmembrane transport of bicarbonate and other anions has been reviewed with emphasis on synthetic anion transporters (Martínez-Crespo and Valkenier 2022).

Gale and co-workers synthesized an extended series of 1-hexyl-3-phenylthioureas with variety of substituents on the 4-position of the phenyl ring (compounds 53–74 described in Fig 13 of Gale et al. 2017). Increases in lipophilicity resulted in increased anion transport, but transport was also related to the diffusion rate by which the carrier passed from one side to the other of the membrane as well as the anion binding capacity. Anions transported with different compounds included Cl- and other halogen anions as well as NO3-. See figure 16 in Gale et al. 2017 for the generalized structure of these thioureas (R1-φ-NH-CS-NH-R2) and Table 1 for the various compounds synthesized. Lipophilic thiourea derivatives that catalyze Cl-/NO3- and Cl-/HCO3- exchange reactions have also been described (Busschaert et al. 2010).

The generalized reaction catalyzed by these compounds is:

Anions (in) ⇌ Anions (out)